Zymomonas mobilis ZM4 (BioModels BIOMD0000001088): Terpenoid backbone biosynthesis
Organism: Zymomonas mobilis
13 reactions and 8 genes.
The model assigns no subsystems; reactions are grouped by the KEGG pathway of their KEGG reaction, so a group may be only a fragment of its pathway.

reaction | equation | compartment | EC | gene rule | PMID
R05636: 1-deoxy-D-xylulose-5-phosphate synthase | Pyruvate; Pyruvic acid; 2-Oxopropanoate; 2-Oxopropanoic acid; Pyroracemic acid + H+;Hydron + D-Glyceraldehyde 3-phosphate; (2R)-2-Hydroxy-3-(phosphonooxy)-propanal; Glyceraldehyde 3-phosphate → CO2; Carbon dioxide + 1-Deoxy-D-xylulose 5-phosphate | cytoplasm | 2.2.1.7 | Q5NN52 [ZMO1234] or Q5NM38 [ZMO1598] | -
R05688: 1-deoxy-D-xylulose-5-phosphate reductoisomerase | NADPH; TPNH; Reduced nicotinamide adenine dinucleotide phosphate + H+;Hydron + 1-Deoxy-D-xylulose 5-phosphate → NADP+; NADP; Nicotinamide adenine dinucleotide phosphate; beta-Nicotinamide adenine dinucleotide phosphate; TPN; Triphosphopyridine nucleotide; beta-NADP+ + 2-C-Methyl-D-erythritol 4-phosphate | cytoplasm | 1.1.1.267 | Q9X5F2 [ZMO1150] | -
R05633: 2-C-methyl-D-erythritol 4-phosphate cytidylyltransferase-cyclodiphosphate synthase | CTP; Cytidine 5'-triphosphate; Cytidine triphosphate + H+;Hydron + 2-C-Methyl-D-erythritol 4-phosphate → Diphosphate; Diphosphoric acid; Pyrophosphate; Pyrophosphoric acid; PPi + 4-(Cytidine 5'-diphospho)-2-C-methyl-D-erythritol | cytoplasm | 2.7.7.60 | Q9RNZ1 [ZMO1128] | -
R05634: 4-diphosphocytidyl-2-C-methyl-D-erythritol kinase | ATP; Adenosine 5'-triphosphate + 4-(Cytidine 5'-diphospho)-2-C-methyl-D-erythritol → ADP; Adenosine 5'-diphosphate + H+;Hydron + 2-Phospho-4-(cytidine 5'-diphospho)-2-C-methyl-D-erythritol | cytoplasm | 2.7.1.148 | Q9X3W5 [ZMO1182] | -
R08209: 4-hydroxy-3-methylbut-2-enyl diphosphate reductase | NADH; DPNH; Reduced nicotinamide adenine dinucleotide + H+;Hydron + 1-Hydroxy-2-methyl-2-butenyl 4-diphosphate; (E)-4-Hydroxy-3-methyl-but-2-enyl diphosphate; (E)-4-Hydroxy-3-methylbut-2-en-1-yl diphosphate → H2O;Water + NAD+; NAD; Nicotinamide adenine dinucleotide; DPN; Diphosphopyridine nucleotide; Nadide; beta-NAD+ + Isopentenyl diphosphate; delta3-Isopentenyl diphosphate; delta3-Methyl-3-butenyl diphosphate | cytoplasm | 1.17.7.4 | Q5NP61 [ZMO0875] | -
R01123: isopentenyl-diphosphate Delta-isomerase | Isopentenyl diphosphate; delta3-Isopentenyl diphosphate; delta3-Methyl-3-butenyl diphosphate → Dimethylallyl diphosphate; 2-Isopentenyl diphosphate; delta2-Isopentenyl diphosphate; Dimethylallyl pyrophosphate; DMAPP; Monoprenyl diphosphate; Prenyl diphosphate | cytoplasm | 5.3.3.2 | - | -
R01658: farnesyl diphosphate synthase | Isopentenyl diphosphate; delta3-Isopentenyl diphosphate; delta3-Methyl-3-butenyl diphosphate + Dimethylallyl diphosphate; 2-Isopentenyl diphosphate; delta2-Isopentenyl diphosphate; Dimethylallyl pyrophosphate; DMAPP; Monoprenyl diphosphate; Prenyl diphosphate → Diphosphate; Diphosphoric acid; Pyrophosphate; Pyrophosphoric acid; PPi + Geranyl diphosphate | cytoplasm | 2.5.1.1 | Q5NP81 [ZMO0855] | -
R02003: farnesyl diphosphate synthase | Isopentenyl diphosphate; delta3-Isopentenyl diphosphate; delta3-Methyl-3-butenyl diphosphate + Geranyl diphosphate → Diphosphate; Diphosphoric acid; Pyrophosphate; Pyrophosphoric acid; PPi + trans,trans-Farnesyl diphosphate; Farnesyl diphosphate; Farnesyl pyrophosphate; 2-trans,6-trans-Farnesyl diphosphate; (2E,6E)-Farnesyl diphosphate | cytoplasm | 2.5.1.10 | Q5NP81 [ZMO0855] | -
R06447: undecaprenyl pyrophosphate synthetase | 8 Isopentenyl diphosphate; delta3-Isopentenyl diphosphate; delta3-Methyl-3-butenyl diphosphate + trans,trans-Farnesyl diphosphate; Farnesyl diphosphate; Farnesyl pyrophosphate; 2-trans,6-trans-Farnesyl diphosphate; (2E,6E)-Farnesyl diphosphate → 8 Diphosphate; Diphosphoric acid; Pyrophosphate; Pyrophosphoric acid; PPi + di-trans,poly-cis-Undecaprenyl diphosphate; Undecaprenyl diphosphate; Bactoprenyl diphosphate; ditrans,octacis-Undecaprenyl diphosphate | cytoplasm | 2.5.1.31 | Q9X5F1 [ZMO1152] | -
R05884: 4-hydroxy-3-methylbut-2-enyldiphosphate reductase | NADPH; TPNH; Reduced nicotinamide adenine dinucleotide phosphate + H+;Hydron + 1-Hydroxy-2-methyl-2-butenyl 4-diphosphate; (E)-4-Hydroxy-3-methyl-but-2-enyl diphosphate; (E)-4-Hydroxy-3-methylbut-2-en-1-yl diphosphate → H2O;Water + NADP+; NADP; Nicotinamide adenine dinucleotide phosphate; beta-Nicotinamide adenine dinucleotide phosphate; TPN; Triphosphopyridine nucleotide; beta-NADP+ + Isopentenyl diphosphate; delta3-Isopentenyl diphosphate; delta3-Methyl-3-butenyl diphosphate | cytoplasm | 1.17.7.4 | Q5NP61 [ZMO0875] | -
R08210: 4-hydroxy-3-methylbut-2-enyldiphosphate reductase | NADH; DPNH; Reduced nicotinamide adenine dinucleotide + H+;Hydron + 1-Hydroxy-2-methyl-2-butenyl 4-diphosphate; (E)-4-Hydroxy-3-methyl-but-2-enyl diphosphate; (E)-4-Hydroxy-3-methylbut-2-en-1-yl diphosphate → H2O;Water + NAD+; NAD; Nicotinamide adenine dinucleotide; DPN; Diphosphopyridine nucleotide; Nadide; beta-NAD+ + Dimethylallyl diphosphate; 2-Isopentenyl diphosphate; delta2-Isopentenyl diphosphate; Dimethylallyl pyrophosphate; DMAPP; Monoprenyl diphosphate; Prenyl diphosphate | cytoplasm | 1.17.7.4 | Q5NP61 [ZMO0875] | -
R07219: 4-hydroxy-3-methylbut-2-enyldiphosphate reductase | NADPH; TPNH; Reduced nicotinamide adenine dinucleotide phosphate + H+;Hydron + 1-Hydroxy-2-methyl-2-butenyl 4-diphosphate; (E)-4-Hydroxy-3-methyl-but-2-enyl diphosphate; (E)-4-Hydroxy-3-methylbut-2-en-1-yl diphosphate → H2O;Water + NADP+; NADP; Nicotinamide adenine dinucleotide phosphate; beta-Nicotinamide adenine dinucleotide phosphate; TPN; Triphosphopyridine nucleotide; beta-NADP+ + Dimethylallyl diphosphate; 2-Isopentenyl diphosphate; delta2-Isopentenyl diphosphate; Dimethylallyl pyrophosphate; DMAPP; Monoprenyl diphosphate; Prenyl diphosphate | cytoplasm | 1.17.7.4 | Q5NP61 [ZMO0875] | -
R05637: 2-C-methyl-D-erythritol 2,4-cyclodiphosphate synthase | 2-Phospho-4-(cytidine 5'-diphospho)-2-C-methyl-D-erythritol → CMP; Cytidine-5'-monophosphate; Cytidylic acid + 2-C-Methyl-D-erythritol 2,4-cyclodiphosphate; 3-Methyl-1,2,3,4-tetrahydroxybutane-1,3-cyclic bisphosphate | cytoplasm | 4.6.1.12 | Q9RNZ1 [ZMO1128] | -

Genes: Q5NN52, Q5NM38, Q9X5F2, Q9RNZ1, Q9X3W5, Q5NP61, Q5NP81, Q9X5F1